CDP-diacylglycerol biosynthesis in Yersinia pseudotuberculosis serotype O:1b (strain IP 31758)

Class: Phospholipid metabolism

Sub-pathway: CDP-diacylglycerol from sn-glycerol 3-phosphate
Step 1 of 3: Glycerol-3-phosphate acyltransferase, gene plsB (YpsIP31758_3772), UniProt A7FN98, EC 2.3.1.15
  sn-glycerol 3-phosphate + an acyl-CoA = a 1-acyl-sn-glycero-3-phosphate + CoA [RHEA:15325]
  Location: Cell inner membrane; Peripheral membrane protein; Cytoplasmic side
  Evidence for the pathway: by sequence model
